IGSF8: innate immunity interactions
Curated in InnateDB. Organism: Homo sapiens.

EGR1 interacts with IGSF8 (physical association; IGSF8 dna). chromatin immunoprecipitation assay, lymphocyte, chronic myeloid leukemia cell line, PMID 20690147